Automatic matches of the figure's words to Homo sapiens gene names (unchecked): NGF, RBPJ, DUSP6, EGF, MAFK, DAXX, ADAM10, MAG, NUMB, NOTCH2, NOTCH1, F3

Caption: The involvement of Notch in the regulation of myelination and axonal growth. Myelinating glia (A) and the axonal membrane (B) both harbor notch ligands (C) and notch receptors (D). Proteases (e.g., ADAM10 and γ-secretase) activate the canonical notch signaling pathway (E) by processing the ligand bound notch receptor to release notch intracellular domain (NICD) (F). The protease ADAM 17 can activate canonical notch signaling in a ligand independent manner (G). NICD undergoes translocation to the nucleus and binds to a transcriptional de-repression complex containing RBPJ/MAML transcription factors (H1,H2). In myelinating glia, canonical notch signaling activates a cascade of downstream genes (e.g., Hes1), halting OPC differentiation (H1). Whereas, in neurons, canonical notch signaling upregulates DUSP1 and DUSP6 in a Hes/Hesr/Dec dependent manner (H2). DUSP1 and DUSP6 inhibit axonal growth and neuritogenesis by negatively regulating the p38 MAPK and ERK1/2 pathways, respectively (I). Novel notch ligands (e.g., F3/contactin or NB3) activate non-canonical notch signaling (J) that recruits the NICD/Deltex1 (DTX1)/p300 transcription complex, thus activating genes that are essential for myelination. The notch antagonist, numb, inhibits various steps in both the canonical and non-canonical notch signaling pathway (K), whereas DTX1 plays a critical regulatory role in both non-canonical notch signaling and the c-Jun N-terminal kinase (JNK) signaling pathway (L).
Paper: Regulating Axonal Responses to Injury: The Intersection between Signaling Pathways Involved in Axon Myelination and The Inhibition of Axon Regeneration. Sudheendra N. R. Rao, et al. Front Mol Neurosci. 2016;9:33. PMC4896923, Figure 1
Pathway figure: Involvement of Notch in the regulation of myelination and axonal growth
